Data on one enzyme class from the literature (BRENDA)

Seki, N.; Mori, K.; Kitamura, T.; Miyamoto, M.; Kihara, A. Yeast Mpo1 is a novel dioxygenase that catalyzes the alpha-oxidation of a 2-hydroxy fatty acid in an Fe2+-dependent manner (2019), Mol. Cell. Biol., 39, e00428-18 .
Organisms: Saccharomyces cerevisiae
Natural substrates and products: (2R)-2-hydroxypalmitic acid + O2 -> pentadecanoic acid + H2O + CO2 (the enzyme is involved in the alpha-oxidation of 2-hydroxypalmitic acid (C16:0-COOH) in the phytosphingosine metabolic pathway)
Substrates and products: (2R)-2-hydroxypalmitic acid + O2 -> pentadecanoic acid + H2O + CO2
Metals and ions: Fe2+ (required for enzyme function)
KM: 0.0159 mM for (2R)-2-hydroxypalmitic acid (37°C, pH not specified in the publication)
Function: physiological function (the enzyme is involved in the alpha-oxidation of 2-hydroxypalmitic acid (C16:0-COOH) in the phytosphingosine metabolic pathway. Phytosphingosine metabolism via the Mpo1-dependent pathway is important for proper ER stress response)

Kondo, N.; Ohno, Y.; Yamagata, M.; Obara, T.; Seki, N.; Kitamura, T.; Naganuma, T.; Kihara, A. Identification of the phytosphingosine metabolic pathway leading to odd numbered fatty acids (2014), Nat. Commun., 5, 5338 .
Organisms: Saccharomyces cerevisiae
Natural substrates and products: 2-hydroxypalmitic acid + O2 -> pentadecanoic acid + H2O + CO2 (the enzyme is involved in phytosphingosine metabolism)
Substrates and products: 2-hydroxypalmitic acid + O2 -> pentadecanoic acid + H2O + CO2
Function: physiological function (the enzyme is involved in phytosphingosine metabolism)

Enzyme: EC 1.14.18.12: 2-hydroxy fatty acid dioxygenase.
MetaCyc pathways: ceramide and sphingolipid recycling and degradation (yeast)
Seki 2019, Names used: MPO1
Kondo 2014, Names used: MPO1